Curated chemical-gene interactions, Comparative Toxicogenomics Database
Organism: Ursus maritimus

The compound results in increased activity of protein:
- NR1I2 (PMID 25680588)

Compound: Dieldrin (MeSH D004026)
